1-(2-(3-(4-methoxyphenyl)propoxy)-4-methoxyphenylethyl)-1H-imidazole
Bos taurus, Comparative Toxicogenomics Database, MeSH C063159

Interactions in context:
- 1-(2-(3-(4-methoxyphenyl)propoxy)-4-methoxyphenylethyl)-1H-imidazole inhibits the reaction [ADCYAP1 protein modified form results in increased secretion of Catecholamines] (PMID 12183654)

Effects on cell and tissue processes:
- 1-(2-(3-(4-methoxyphenyl)propoxy)-4-methoxyphenylethyl)-1H-imidazole inhibits the reaction [ADCYAP1 protein modified form results in increased manganese ion transmembrane transport], in Adrenal Medulla, Chromaffin Cells, Cells, Cultured (PMID 12183654)
- 1-(2-(3-(4-methoxyphenyl)propoxy)-4-methoxyphenylethyl)-1H-imidazole inhibits the reaction [[ADCYAP1 protein modified form results in increased manganese ion transmembrane transport] which results in increased uptake of Manganese], in Adrenal Medulla, Chromaffin Cells, Cells, Cultured (PMID 12183654)
- 1-(2-(3-(4-methoxyphenyl)propoxy)-4-methoxyphenylethyl)-1H-imidazole inhibits the reaction [Thapsigargin results in increased manganese ion transmembrane transport], in Adrenal Medulla, Chromaffin Cells, Cells, Cultured (PMID 12183654)
- 1-(2-(3-(4-methoxyphenyl)propoxy)-4-methoxyphenylethyl)-1H-imidazole inhibits the reaction [[Thapsigargin results in increased manganese ion transmembrane transport] which results in increased uptake of Manganese], in Adrenal Medulla, Chromaffin Cells, Cells, Cultured (PMID 12183654)
